yoyB to yocN operon
Bacillus subtilis 168, SubtiWiki

Genes in order:
1. yoyB (BSU_19259): unknown
2. yozN (BSU_19270): unknown
3. yocN (BSU_19280): unknown
